GNPDA1 (Homo sapiens): relations recorded in PathBank
These relations were computed from reaction records, so a cited paper may support only one of the underlying steps.

GNPDA1 catalyses a step that precedes the step catalysed by ADA; AMPD1; AQP8; ASRGL1; FTCD; GMPR; GMPS; HAL; MPI [PMID 3080572, 8307007, 9438414, 9525984, 9585601, 9714720 and 5 more]; UPB1.